Pathway figure: Pathways implicated in Alzheimer's disease (AD)
Paper: Review: The genetics of Alzheimer's disease; putting flesh on the bones. C Medway, et al. Neuropathol Appl Neurobiol. 2014 Feb;40(2):97-105. PMC4282344, Figure 1
Candidate Homo sapiens genes, from OCR of the figure and alias matching: PICALM, SORL1, APOE, CLU, ABCA7, BIN1, SLC24A4, INPP5D, EPHA1, CELF1, PTK2B, CASS4, CR1, FERMT2, TREM2, TREML2, ZCWPW1, PSEN2, APP

Caption: Pathways implicated in Alzheimer's disease (AD). Familial Alzheimer's disease (FAD) is caused by one of three genes (PSEN1, PSEN2 and APP) involved in the amyloid processing pathway (‘the amyloid cascade’). There is no single pathway that explains the more common nonfamilial, late-onset/sporadic Alzheimer's disease (LOAD/sAD). Candidate genes are enriched for several pathways; Cholesterol Metabolism, Immune System and Endocytosis. These pathways may be downstream dependent or independent of amyloid processing.
